MNXR162843: Triacylglycerol acylhydrolase (16:1(9Z)/14:0/16:0)

Reaction: hexadecanoate (MNXM108) + 1,2-Diacyl-sn-glycerol(16:1(9Z)/14:0) (MNXM1091519) = Triacylglycerol (16:1(9Z)/14:0/16:0) (MNXM1094186) + H2O (WATER)
Not balanced or not checked.
Compounds:
- hexadecanoate (MNXM108; chebi:7896), C16H31O2, charge -1, SMILES CCCCCCCCCCCCCCCC(=O)[O-]
- 1,2-Diacyl-sn-glycerol(16:1(9Z)/14:0) (MNXM1091519; biggM:12dgr1619Z140)
- Triacylglycerol (16:1(9Z)/14:0/16:0) (MNXM1094186; biggM:tag1619Z140160)
- H2O (WATER; mnx:WATER), H2O, charge 0, SMILES [H]O[H]

The same reaction in each source database:
- BiGG TAGAH_HDE_MYRS_PALM_c (Triacylglycerol acylhydrolase (16:1(9Z)/14:0/16:0)): H+ + Hexadecanoate (n-C16:0) + 1,2-Diacyl-sn-glycerol(16:1(9Z)/14:0) = H2O H2O + Triacylglycerol (16:1(9Z)/14:0/16:0)
